Siroheme biosynthesis in Salmonella newport (strain SL254)

Class: Porphyrin-containing compound metabolism

Sub-pathway: precorrin-2 from uroporphyrinogen III
Step 1 of 1: Siroheme synthase, gene cysG (SNSL254_A3749), UniProt B4SVI1, EC 2.1.1.107, 1.3.1.76, 4.99.1.4
  uroporphyrinogen III + 2 S-adenosyl-L-methionine = precorrin-2 + 2 S-adenosyl-L-homocysteine + H(+) [RHEA:32459]
  precorrin-2 + NAD(+) = sirohydrochlorin + NADH + 2 H(+) [RHEA:15613]
  siroheme + 2 H(+) = sirohydrochlorin + Fe(2+) [RHEA:24360]
  Function: Multifunctional enzyme that catalyzes the SAM-dependent methylations of uroporphyrinogen III at position C-2 and C-7 to form precorrin-2 via precorrin-1. Then it catalyzes the NAD-dependent ring dehydrogenation of precorrin-2 to yield sirohydrochlorin. Finally, it catalyzes the ferrochelation of sirohydrochlorin to yield siroheme.
  Evidence for the pathway: by sequence model

Sub-pathway: sirohydrochlorin from precorrin-2
Step 1 of 1: Siroheme synthase, gene cysG (SNSL254_A3749), UniProt B4SVI1, EC 2.1.1.107, 1.3.1.76, 4.99.1.4
  uroporphyrinogen III + 2 S-adenosyl-L-methionine = precorrin-2 + 2 S-adenosyl-L-homocysteine + H(+) [RHEA:32459]
  precorrin-2 + NAD(+) = sirohydrochlorin + NADH + 2 H(+) [RHEA:15613]
  siroheme + 2 H(+) = sirohydrochlorin + Fe(2+) [RHEA:24360]
  Evidence for the pathway: by sequence model

Sub-pathway: siroheme from sirohydrochlorin
Step 1 of 1: Siroheme synthase, gene cysG (SNSL254_A3749), UniProt B4SVI1, EC 2.1.1.107, 1.3.1.76, 4.99.1.4
  uroporphyrinogen III + 2 S-adenosyl-L-methionine = precorrin-2 + 2 S-adenosyl-L-homocysteine + H(+) [RHEA:32459]
  precorrin-2 + NAD(+) = sirohydrochlorin + NADH + 2 H(+) [RHEA:15613]
  siroheme + 2 H(+) = sirohydrochlorin + Fe(2+) [RHEA:24360]
  Evidence for the pathway: by sequence model
